mfsd2aa (ZFIN:ZDB-GENE-041114-166)
Organism: Danio rerio
Type: Gene Ontology causal activity model

Annotated activities:
- mfsd2aa acts causally upstream of or within lysophospholipid transport [PMID 26005868]
- mfsd2aa acts causally upstream of or within maintenance of blood-brain barrier [PMID 26005868]